Caption: Omega-3 fatty acids enhance BDNF synthesis and signalling in neurons and also influence cannabinoid-mediated synaptic plasticity. (A) BDNF binds cognate TrKB receptors and activates PLC-γ, ERK/MAPK and Akt/PKB intracellular signalling pathways. Activation of PLC-γ leads to the release of calcium from the endoplasmatic reticulum and to the activation of CAMKII, which phosphorylates CREB and activates gene transcription. Activation of ERK/MAPK pathway also regulates transcription through CREB phosphorylation, whereas PI3K phosphorylates and activates Akt/PKB and mTOR, regulating translation. DHA enhances neurotrophic signalling by the PI3K/Akt BDNF signal transduction pathway. DHA also activates the MAPK pathway; activated MAPK then phosphorylates CREB which translocates into the nucleus and activates BDNF gene transcription. (B) Endocannabinoids (eCBs) are signalling lipids produced from PUFAs present in membrane phospholipids. PUFAs are released from the postsynaptic membrane by phospholipase A2 (PLA2) in response to neuronal activation. eCB released in the synaptic cleft can bind presynaptic cannabinoid receptor type 1 (CB1) on the presynaptic neuron. Activation of CB1 leads to inhibition of neurotransmitter release and synaptic activity. In rodents that are fed a n3-PUFA enriched diet, such eCB-mediated long-term depression (LTD) is inhibited at excitatory synapses, whereas rodents fed a diet chronically low in n-3 PUFAs has this form of eCB-mediated synaptic plasticity specifically interrupted. Abbreviations: BDNF- brain-derived neurotrophic factor; CAMKII- Calciumcalmodulin kinase II; CREB- cAMP-response element-binding protein; DHA-Docosahexaenoic acid; n-3-n-3 PUFAs; ERK- extracellularsignal- regulated kinases; MAPK- Mitogen-activated protein kinases; PI3K- Phosphoinositide 3-kinase; Akt/PKB- Protein kinase B; mTORMechanistic target of rapamycin.
Paper: Omega 3 Fatty Acids: Novel Neurotherapeutic Targets for Cognitive Dysfunction in Mood Disorders and Schizophrenia?. Christian Knöchel, et al. Curr Neuropharmacol. 2015 Sep;13(5):663-680. PMC4761636, Fig. (3)
Pathway figure: Omega-3 fatty acids enhance BDNF synthesis and signalling in neurons and also influence cannabinoid-mediated synaptic plasticity
